# KCNK12 (potassium two pore domain channel subfamily K member 12)

Organism: Homo sapiens
Source: PhosphoSitePlus regulatory sites

Modified sites with a known effect (1):
- S13 phosphorylation: PRPPPRRsRRRLPRP | function: activity, induced; intracellular localization | note: Channel current is increased in S13D mutant. Phosphorylation affects retrieval/retention signal, and allows KCNK12 to exit the ER and reach the plasma membrane. | PMID 24163367

Protein type: Membrane protein, integral; Membrane protein, multi-pass
UniProt: Q9HB15
